Organism: Bacillus subtilis 168
Source: DBTBS 4.1

Genes; Synonyms; Direction; Genome position; function, COG ID and conserved groups, where given
comEA; comD; -; 2640513..2641130; COG1555L
comEB; comD; -; 2639877..2640446; COG2131F; comEB-BAC comEB-STA
comEC; comD; -; 2637543..2639873; COG2333R
Operon evidence: S1 nuclease mapping
Reference: Hahn J, et al. (1993)
Comments: A minor promoter exists between comEA and comEB. The terminators proposed in the paper do not agree well with the S1 nuclease mapping result. A second termination site was found experimentally by Hahn et al. about 230 basepairs from the stop codon.
Binding factor
Regulation; Location; Absolute position; Binding seq.(cis-element); Experimental evidence
ComK; Positive; -82:-58; 2642093..2642117; AAACCATCGTTTCCTAAAACGATGG
Guillen N, et al. (1989): DB RG Van Sinderen D, et al. (1994): DB RG Van Sinderen D, et al. (1995): GS Hamoen LW, et al. (1998): FT
ComK; Positive; -58:-32; 2642065..2642093; GTTTTTTAAAATGCTTTTTTATGCTTTTG
Guillen N, et al. (1989): DB RG Van Sinderen D, et al. (1994): DB RG Van Sinderen D, et al. (1995): GS Hamoen LW, et al. (1998): FT
SigA; Promoter; -50:+19; 2642015..2642083; ATGCTTTTTTATGCTTTTGCAGTACAGACGAACGTATGACATACTCGTCTACACATGAAACTGCTTTTT
Hahn J, et al. (1993): PE S1

Regulated operon: comEABC
